Left side:
- 1,2-di-(9Z)-octadecenoyl-3-hexadecanoyl-sn-glycerol [1,2-dioleoyl-3-palmitoyl-sn-glycerol]: CHEBI:75583; formula C55H102O6, charge 0; SMILES CCCCCCCC/C=C\CCCCCCCC(=O)OC[C@H](COC(=O)CCCCCCCCCCCCCCC)OC(=O)CCCCCCC/C=C\CCCCCCCC
- H2O [water]: CHEBI:15377; formula H2O, charge 0; SMILES O
Right side:
- 2-(9Z-octadecenoyl)-3-hexadecanoyl-sn-glycerol [2-oleoyl-3-palmitoyl-sn-glycerol]: CHEBI:75546; formula C37H70O5, charge 0; SMILES CCCCCCCC/C=C\CCCCCCCC(=O)O[C@H](CO)COC(=O)CCCCCCCCCCCCCCC
- (9Z)-octadecenoate [oleate]: CHEBI:30823; formula C18H33O2, charge -1; SMILES CCCCCCCC/C=C\CCCCCCCC(=O)[O-]
- H(+) [hydron]: CHEBI:15378; formula H, charge 1; SMILES [H+]
Reaction SMILES (left to right): CCCCCCCC/C=C\CCCCCCCC(=O)OC[C@H](COC(=O)CCCCCCCCCCCCCCC)OC(=O)CCCCCCC/C=C\CCCCCCCC.[H]O[H]>>CCCCCCCC/C=C\CCCCCCCC(=O)O[C@H](CO)COC(=O)CCCCCCCCCCCCCCC.CCCCCCCC/C=C\CCCCCCCC(=O)[O-].[H+]
Status: approved, chemically balanced.

Enzymes curated in Swiss-Prot (4 proteins, 4 organisms):
- Mus musculus (Mouse): Pnpla2, Patatin-like phospholipase domain-containing protein 2 (Q8BJ56; physiological direction left-to-right; experimental; PMID:23066022)
- Bos taurus (Bovine): PNPLA2, Patatin-like phospholipase domain-containing protein 2 (Q2KI18; physiological direction left-to-right; by similarity)
- Homo sapiens (Human): PNPLA2, Patatin-like phospholipase domain-containing protein 2 (Q96AD5; physiological direction left-to-right; by similarity)
- Rattus norvegicus (Rat): Pnpla2, Patatin-like phospholipase domain-containing protein 2 (P0C548; physiological direction left-to-right; by similarity)

Literature: PMID:23066022

These participants make up RHEA:38643: 1,2-di-(9Z)-octadecenoyl-3-hexadecanoyl-sn-glycerol + H2O = 2-(9Z-octadecenoyl)-3-hexadecanoyl-sn-glycerol + (9Z)-octadecenoate + H(+)
